# ZNF316 (zinc finger protein 316)

Organism: Homo sapiens
Source: CollecTRI
Content: signed transcription factor to target gene interactions collected from curated and text-mined resources

Targets with no sign in the literature, counted as activated by default (4):
- TRIM28 (tripartite motif containing 28): ExTRI; PMID 12167632
- RGS2 (regulator of G protein signaling 2): ExTRI; PMID 10575541
- PDLIM7 (PDZ and LIM domain 7): ExTRI; PMID 10575541
- S100A9 (S100 calcium binding protein A9): ExTRI; PMID 12167632
